Organism: Haemophilus influenzae (strain ATCC 51907 / DSM 11121 / KW20 / Rd)

Sub-pathway: protein N(6)-(lipoyl)lysine from octanoyl-[acyl-carrier-protein]
Step 1 of 2: Octanoyltransferase, gene lipB (HI_0027), UniProt P44464, EC 2.3.1.181
  octanoyl-[ACP] + L-lysyl-[protein] = N(6)-octanoyl-L-lysyl-[protein] + holo-[ACP] + H(+) [RHEA:17665]
  Location: Cytoplasm
  Evidence for the pathway: by sequence model
Step 2 of 2: Lipoyl synthase, gene lipA (HI_0026), UniProt P44463, EC 2.8.1.8
  [[Fe-S] cluster scaffold protein carrying a second [4Fe-4S](2+) cluster] + N(6)-octanoyl-L-lysyl-[protein] + 2 oxidized [2Fe-2S]-[ferredoxin] + 2 S-adenosyl-L-methionine + 4 H(+) = [[Fe-S] cluster scaffold protein] + N(6)-[(R)-dihydrolipoyl]-L-lysyl-[protein] + 4 Fe(3+) + 2 hydrogen sulfide + 2 5'-deoxyadenosine + 2 L-methionine + 2 reduced [2Fe-2S]-[ferredoxin] [RHEA:16585]
  Cofactors: [4Fe-4S] cluster
  Location: Cytoplasm
  Function: Catalyzes the radical-mediated insertion of two sulfur atoms into the C-6 and C-8 positions of the octanoyl moiety bound to the lipoyl domains of lipoate-dependent enzymes, thereby converting the octanoylated domains into lipoylated derivatives.
  Evidence for the pathway: by sequence model

Pathway: protein lipoylation via endogenous pathway (protein modification) in Haemophilus influenzae (strain ATCC 51907 / DSM 11121 / KW20 / Rd).
